# Claudin-16 (gene CLDN16, UniProt Q9XT98, BMDBP01605, locus 1q31-q33)

Organism: Bos taurus
Type: enzyme
General function: Involved in identical protein binding
Specific function: Plays a major role in tight junction-specific obliteration of the intercellular space, through calcium-independent cell-adhesion activity. Involved in paracellular magnesium reabsorption. Required for a selective paracellular conductance. May form, alone or in partnership with other constituents, an intercellular pore permitting paracellular passage of magnesium and calcium ions down their electrochemical gradients. Alternatively, it could be a sensor of magnesium concentration that could alter paracellular permeability mediated by other factors (By similarity).

## Associated metabolites
Magnesium